Pathway figure: N-glycan trimming of the HBV envelope glycoproteins
Paper: N-Glycosylation and N-Glycan Processing in HBV Biology and Pathogenesis. Mihaela-Olivia Dobrica, et al. Cells. 2020 Jun;9(6):1404. PMC7349502, F2
Automatic matches of the figure's words to Homo sapiens gene names (unchecked): SEL1L, EDEM2, EDEM1, EDEM3

Caption: N-glycan trimming of the HBV envelope glycoproteins. Following the attachment of the (GlcNAc)2Man9Glc3, precursor to nascent viral polypeptides, the ER α-glucosidase I (GS I) removes the terminal Glc, followed by ER α-glucosidase II (GS II) trimming the second Glc unit. The mono-glucosylated glycoproteins enter the protein folding cycle assisted by ER-resident chaperones [,]. Interaction with calnexin (CNX) was demonstrated for M and L proteins [,]. Subsequent to trimming of the last Glc unit by GS II, improperly folded proteins are re-glucosylated by UDP-glucose:glycoprotein glucosyltransferase (UGGT) and reenter the cycle. Correctly folded glycoproteins are subjected to further mannose (Man) trimming by ER mannosidase I (ER Man I), followed by Golgi mannosidases I and II. Finally, the N-glycan is processed by a series of glycosyl transferases, leading to complex structures on secreted glycoproteins [,]. The ER degradation-enhancing, mannosidase-like proteins (EDEMs )are also responsible for Man trimming, leading to Man5-7 intermediates. S and L proteins are substrates for the OS-9 lectin that delivers them to HRD1-SEL 1L complex for degradation. In contrast, EDEM trimming accelerates M protein trafficking through the secretory pathway [,]. Specific inhibitors for the N-glycan trimming steps are indicated [,].
